Relations of Homo sapiens D-proline in Recon X, through Pathway Commons
Pathway Commons derived these pairs by rule from the database's reactions. Any PMIDs belong to those reactions, and may not test the pair.

D-proline is used to produce 1-pyrroline-2-carboxylate [PMID 16141519]; hydrogen peroxide [PMID 16141519].